Fatty acid beta-oxidation in Alteromonas mediterranea (strain DSM 17117 / CIP 110805 / LMG 28347 / Deep ecotype)

Class: Lipid metabolism

Member: 3-ketoacyl-CoA thiolase, gene fadI (MADE_1006800), UniProt B4RTU9, EC 2.3.1.16
  an acyl-CoA + acetyl-CoA = a 3-oxoacyl-CoA + CoA [RHEA:21564]
  Location: Cytoplasm
  Function: Catalyzes the final step of fatty acid oxidation in which acetyl-CoA is released and the CoA ester of a fatty acid two carbons shorter is formed.
  Evidence for the pathway: by sequence model
